dulcin
Mus musculus, Comparative Toxicogenomics Database, MeSH C004352

Interactions in context:
- GNAT3 protein affects the susceptibility to dulcin (PMID 16740645)
